EC 2.1.4.5: arginine amidinotransferase

Reaction catalysed:
- 2 L-arginine = N-amidino-L-arginine + L-ornithine
Comments:
- The enzyme, characterized from the bacteria Micromonospora sp. ATCC 39149 and Streptomyces mobaraensis, participates in the biosynthesis of ketomemicins.
Class: Transferases (EC 2.-.-.-) > Transferring one-carbon groups (EC 2.1.-.-) > Amidinotransferases (EC 2.1.4.-)
Rhea reactions: 2 L-arginine = N-amidino-L-arginine + L-ornithine (RHEA:82207)

Swiss-Prot proteins (2 in 2 organisms):
- Micromonospora sp. (strain ATCC 39149 / NRRL 15099 / SCC 1413): msp-amdt (P0DY14)
- Streptomyces mobaraensis (strain ATCC 29032 / DSM 40847 / JCM 4168 / NBRC 13819 / NCIMB 11159 / IPCR 16-22): sm-amdt (M3B4Q3)
